# formate hydrogenlyase maturation protein HycH
KEGG ortholog K15834
Symbol: hycH

Genes in model organisms:
Escherichia coli K-12 MG1655: hycH
